Pathway figure: MAP3K1 activates canonical NFKB signaling
Paper: MAP3K1: A Multifunctional Kinase at the Crossroads of Cancer Progression and Tumor Suppression. Lelisse T. Umeta, et al. Cells. 2026 Apr;15(7). PMC13072407, F4
Possible Homo sapiens genes, matched automatically to the figure's text: TNF, CXCL12, MAP3K1

Caption: MAP3K1 activates canonical NF-κB signaling. In response to TNFα and CXCL12 stimulation, MAP3K1 phosphorylates IKKα/β, which in turn phosphorylates inhibitor of kappa B(IκB), targeting it for K48-Linked Ubiquitination and proteasomal degradation. IκB degradation releases NF-κB, which translocates to the nucleus and activates genes involved in survival, proliferation, migration, and angiogenesis. MAP3K1 also interacts with other pathway activators, such as NIK, MLK3, and cREL, and phosphorylates IKKα/β to activate the NF-κB signaling. Created with BioRender.com
